Data on one enzyme class from the literature (BRENDA) (part 9 of 26)
Reaction: a 2'-deoxyribonucleoside 5'-triphosphate + DNAn = diphosphate + DNAn+1
Activators (+) in Homo sapiens: proliferating cell nuclear antigen (PCNA, specific auxiliary factor stimulating DNA polymerase delta) [Fisher 1994, Wang 1991, Bambara 1991]; Replication factor A (RF-A, multisubunit single-stranded DNA-binding protein, functions as an auxiliary protein for both polymerases alpha and delta, required for initiation and elongation stages of in vitro SV40 DNA replication) [Wang 1991]; Replication factor C (RF-C, multisubunit protein complex with primer/template binding and DNA-dependent ATPase activity, has a profound effect on leading-strand DNA synthesis) [Wang 1991]; spermidine (up to 10 mM, polymerase beta) [Weissbach 1981]; Polymerase alpha accessory factors (overview) [Lehman 1989]; dimethyl sulfoxide (stimulates DNA polymerase alpha and delta, inhibits human DNA polymerase epsilon) [Bambara 1991]; FEN1 (stimulates strand displacement activity, DEN1 processes nicked DNA, thus removing a barrier to Pol lambda DNA synthesis. It results in a one-nucleotide gapped DNA molecule that is a favorite substrate of Pol lambda) [Lebedeva 2005]; PCNA (stimulates strand displacement activity) [Lebedeva 2005]; proliferating cell nuclear antigen (PCNA, the interaction between pol delta and PCNA is mediated predominantly by the p50 accessory subunit of pol delta and not the p125 catalytic subunit) [Schmitt 2010]; proliferating cell nuclear antigen (PCNA, Pol delta requires the DNA sliding clamp for highly processive enzyme activity. Pol delta interacts with proliferating cell nuclear antigen, PCNA, through multiple interactions) [Zhou 2012]
Inhibitors (-) in Homo sapiens: Mg2+ (DNA polymerase alpha: free Mg2+ competes with primer for enzyme binding, dramatic inhibition at Mg2+ concentration above the optimum) [Fisher 1994]; single-stranded DNA (inhibition of polymerase alpha, competitive with respect to activated DNA substrate) [Fisher 1994]; 2-(p-n-Butylanilino)-2'-deoxyadenosine 5'-triphosphate (DNA polymerase alpha) [Wang 1991]; aphidicolin (DNA polymerase alpha; DNA polymerase delta; DNA polymerase epsilon) [Wang 1991, Bambara 1991]; Carbonyldiphosphonate (DNA polymerase delta; no inhibition of polymerase alpha) [Wang 1991]; Dideoxynucleoside 5'-triphosphate (DNA polymerase beta) [Wang 1991]; no inhibition by dideoxynucleoside 5'-triphosphate; no inhibition of DNA polymerase beta and gamma by aphidicolin; no inhibition of DNA polymerase beta by N-ethylmaleimide; no inhibition of DNA polymerase beta, gamma, delta, epsilon by 2-(p-n-butylanilino)-2'-deoxyadenosine 5'-triphosphate; no inhibition of polymerase alpha and delta by dideoxynucleoside 5'-triphosphate [Wang 1991]; N-ethylmaleimide (DNA polymerase alpha, gamma, delta) [Wang 1991]; aphidicolin (DNA polymerase alpha) [Weissbach 1981]; ara-ATP [Weissbach 1981]; Ca2+ (polymerase alpha) [Weissbach 1981]; Dideoxynucleoside 5'-triphosphate [Weissbach 1981]; Li+ (polymerase alpha) [Weissbach 1981]; N-ethylmaleimide (DNA polymerase) [Weissbach 1981]; Salt (concentrations above 50 mM inhibit: human KB cell polymerase alpha) [Weissbach 1981]; aphidicolin [Lehman 1989, Weissbach 1979, Richartz 2008]; N-ethylmaleimide [Lehman 1989, Wintersberger E. 1977]; 2-(p-n-Butylanilino)-2'-deoxyadenosine 5'-triphosphate (inhibition of DNA polymerase alpha at 100fold lower concentration than DNA polymerase delta) [Bambara 1991]; Carbonyldiphosphonate [Bambara 1991]; Dideoxynucleoside 5'-triphosphate (polymerase epsilon, slightly sensitive) [Bambara 1991]; dimethyl sulfoxide (stimulates DNA polymerase alpha and delta, inhibits human DNA polymerase epsilon) [Bambara 1991]; N2-(p-n-butylphenyl)-2'-deoxyguanosine 5'-triphosphate (inhibition of DNA polymerase alpha at 100fold; lower concentration than DNA polymerase delta) [Bambara 1991]; Dideoxythymidine triphosphate [Weissbach 1979]; Oosporein (50% inhibition at 0.61 mM) [Terry 1992]; Dideoxythymidine triphosphate (75% inhibition at 0.000001 mM) [Gray 1992]; N-ethylmaleimide (60% inhibition at 0.2 mM) [Gray 1992]; 4-chloromercuribenzoic acid [Wintersberger E. 1977]; N2-CH2(6-benzo[a]pyrenyl)guanine (severely blocks activity) [Choi 2005]
Inhibitors (-) in Homo sapiens: N2-CH2(9-anthracenyl)guanine (severely blocks activity, frequencies of dATP misinsertion and extension beyond mispairs are proportionally increased, great decrease in pre-steady-state kinetic burst rate. 2.6fold decrease in dCTP binding affinity and increased DNA substrate binding affinity) [Choi 2005]; cholesterol hemisuccinate (pol beta; pol iota; pol kappa; pol lambda) [Ishimaru 2007]; 1,2,3,4-tetrahydro-5-methoxynaphthalene-1,4-diol (i.e. nodulisporol. Strong inhibition of pol lambda, but does not influence the activities of mammalian pols alpha to kappa, and shows no effect on the activities of plant pols alpha and beta, prokaryotic pols, and other DNA metabolic enzymes such as calf terminal deoxynucleotidyl transferase, human immunodeficiency virus type-1 (HIV-1) reverse transcriptase, human telomerase, T7 RNA polymerase, and bovine deoxyribonuclease I) [Kamisuki 2007]; 3,4-dihydro-4-hydroxy-8-methoxynaphthalen-1(2H)-one (i.e. nodulisporone. Strong inhibition of pol lambda, but does not influence the activities of mammalian pols alpha to kappa, and shows no effect on the activities of plant pols alpha and beta, prokaryotic pols, and other DNA metabolic enzymes such as calf terminal deoxynucleotidyl transferase, human immunodeficiency virus type-1 (HIV-1) reverse transcriptase, human telomerase, T7 RNA polymerase, and bovine deoxyribonuclease I) [Kamisuki 2007]; 3,5-dimethyl-8-methoxy-3,4-dihydroisocoumarin [Kamisuki 2007]; (E)-enedione [Doncaster 2006]; plakevulin A [Doncaster 2006]; untenone A [Doncaster 2006]; (9-adenylmethylcarbonyl)-4-aminobutyl triphosphate (fully competitive with respect to the nucleotide substrate dTTP, inhibits wild-type enzyme and mutant enzyme Y505A) [Crespan 2007]; (biphenylcarbonyl)-4-oxobutyl triphosphate (fully competitive with respect to the nucleotide substrate dTTP, inhibits wild-type enzyme and mutant enzyme Y505A; inhibits wild-type enzyme and mutant enzyme Y505A) [Crespan 2007]; 2-thiomethyl-6-phenyl-4-(4'-hydroxybutyl)-1,2,4,-triazole (5,1-C)(1,2,4)triazine-7-one triphosphate (fully competitive with respect to the nucleotide substrate dTTP; fully competitive with respect to the nucleotide substrate dTTP, inhibits wild-type enzyme and mutant enzyme Y505A) [Crespan 2007]; no inhibition by (9-adenylmethylcarbonyl)-4-aminobutyl, N-(2,4-dinitrophenyl)-4-aminobutyl triphosphate, N-(2,4-dinitro-5-fluorophenyl)-4-aminobutyl triphosphate, N-[6-N-(2,4-dinitrophenyl)aminohexanoyl]-2-aminoethyl triphosphate, N-(2,4-dinitro-5-fluorophenyl)-2-aminoethyl triphosphate, N-(2,4-dinitro-5-imidazolylphenyl)-4-aminobutyl triphosphate and N-(2,4-dinitro-5-imidazolylphenyl)-2-aminoethyl triphosphate [Crespan 2007]
Inhibitors (-) in Homo sapiens: N-(2,4-dinitro-5-fluorophenyl)-2-aminoethyl triphosphate (inhibition of mutant enzyme Y505A, inactive against wild-type enzyme) [Crespan 2007]; N-(2,4-dinitro-5-fluorophenyl)-4-aminobutyl triphosphate (fully competitive with respect to the nucleotide substrate dTTP, inhibits wild-type enzyme and mutant enzyme Y505A) [Crespan 2007]; N-(2,4-dinitro-5-imidazolylphenyl)-2-aminoethyl triphosphate (inhibition of mutant enzyme Y505A, inactive against wild-type enzyme) [Crespan 2007]; N-(2,4-dinitro-5-imidazolylphenyl)-4-aminobutyl triphosphate (inhibition of mutant enzyme Y505A, inactive against wild-type enzyme) [Crespan 2007]; N-(2,4-dinitrophenyl)-4-aminobutyl triphosphate (fully competitive with respect to the nucleotide substrate dTTP, inhibits wild-type enzyme and mutant enzyme Y505A) [Crespan 2007]; N-(benzyloxycarbonyl)-4-aminobutyl triphosphate (fully competitive with respect to the nucleotide substrate dTTP, inhibits wild-type enzyme and mutant enzyme Y505A; inhibits wild-type enzyme and mutant enzyme Y505A) [Crespan 2007]; N-[6-N-(2,4-dinitrophenyl)aminohexanoyl]-2-aminoethyl triphosphate (inhibition of mutant enzyme Y505A, inactive against wild-type enzyme) [Crespan 2007]; 1-deoxyrubralactone (potent inhibitor of isozymes pol kappa, pol lambda, pol iota, and pol eta, but does not inhibit DNA polymerase isozymes pol delta, pol epsilon, and pol gamma) [Naganuma 2008]; talaroflavone [Naganuma 2008]; DNA polymerase isozymes are not inhibited by vitamin K1 and vitamin K2 [Sasaki 2008]; vitamin K3 (more than 80% inhibition of pol gamma at 0.03 mM, does not affect other human DNA polymerase isozymes) [Sasaki 2008]; Allicin [Nishida 2008a]; alliin [Nishida 2008a]; diallyl pentasulfide [Nishida 2008a]; diallyl tetrasulfide [Nishida 2008a]; diallyl trisulfide [Nishida 2008a]; DNA polymerase lambda is strongly inhibited by an extract from Allium sativum consisting of diallyl trisulfide, diallyl tetrasulfide, and diallyl pentasulfide, competitive inhibitor [Nishida 2008a]; 10-epi-pyragonicin [Takahashi 2008]; 19-epi-jimenezin [Takahashi 2008]; 4-hydroxy-5-methyl-3-tetradecyl-dihydrofuran-2(3H)-one [Takahashi 2008]; jimenezin [Takahashi 2008]; isozyme DNA polymerase lambda is not inhibited by mucocin [Takahashi 2008]; muconin [Takahashi 2008]; pyragonicin [Takahashi 2008]; pyranicin (potent inhibitor) [Takahashi 2008]; 2',3'-dideoxy-ATP (poor inhibitor) [Richartz 2008]; 2-butylanilino-dATP (potent and highly selective inhibitor) [Richartz 2008]
Inhibitors (-) in Homo sapiens: adefovir diphosphate [Richartz 2008]; lamivudine triphosphate [Richartz 2008]; stavudine triphosphate [Richartz 2008]; tenofovir diphosphate [Richartz 2008]; zidovudine triphosphate [Richartz 2008]; 1,3-bis[2-chloroethyl]-2-nitrosourea [Frederick 2009]; cloretazine (i.e. 1,2-bis[methylsulfonyl]-1-[2-chloroethyl]-2-[(methylamino)carbonyl]hydrazine) [Frederick 2009]; hymenoic acid (specific inhibitor of human DNA polymerase lambda, non-competitive inhibition with respect to both the DNA template-primer and the dNTP, i.e trans-4-[(1'E,5'S)-5'-carboxy-1'-methyl-1'-hexenyl]cyclohexanecarboxylic acid, does not influence the activities of the other mammalian pols alpha, gamma, delta, epsilon, eta, iota, and kappa, and also shows no effect even on the activity of pol beta) [Nishida 2008b]; gemcitabine (i.e. 2'-deoxy-2',2'-difluorocytidine, when gemcitabine is encountered as a template base DNA polymerase gamma pauses at the lesion and one downstream position but eventually elongates the primer to full-length product, these pauses are because of a 1000fold decrease in nucleotide incorporation efficiency) [Fowler 2008]; NSC-666715 (potent, small molecular weight inhibitor of DNA polymerase beta, blocks Pol-beta-directed single-nucleotide- and long-patch-base excisison repair) [Jaiswal 2009]; aurintricarboxylic acid (potent nanomolar inhibitor of pol beta, pol iota, and pol zeta) [Dorjsuren 2009]; ellagic acid (potent nanomolar inhibitor of pol beta, pol iota, and pol zeta) [Dorjsuren 2009]; pamoic acid (pol beta inhibitor) [Dorjsuren 2009]; (2E)-2-(3-nitro-4-[[6-(trifluoromethyl)pyridin-3-yl]sulfanyl]benzylidene)-5-thioxo-1,3-thiazolidin-4-one [Strittmatter 2011]; (2E)-2-(4-chloro-3-ethylbenzylidene)-5-thioxo-1,3-thiazolidin-4-one [Strittmatter 2011]; (2E)-2-(pentafluorobenzylidene)-5-thioxodihydrothiophen-3(2H)-one [Strittmatter 2011]; (2E)-2-[4-(2-hydroxyethyl)-3-nitrobenzylidene]-5-thioxo-1,3-thiazolidin-4-one [Strittmatter 2011]; (5Z)-5-(4-chloro-3-nitrobenzylidene)-2-thioxo-1,3-thiazolidin-4-one [Strittmatter 2011]; (5Z)-5-[3-bromo-4-[(4-fluorobenzyl)oxy]benzylidene]-1,3-thiazolidine-2,4-dione [Strittmatter 2011]; (5Z)-5-[3-bromo-4-[(4-fluorophenyl)sulfanyl]benzylidene]-2-thioxo-1,3-thiazolidin-4-one [Strittmatter 2011]; (5Z)-5-[3-nitro-4-(pyridin-3-ylsulfanyl)benzylidene]-2-thioxo-1,3-thiazolidin-4-one [Strittmatter 2011]; (5Z)-5-[4-(4-methylphenoxy)-3-nitrobenzylidene]-2-thioxo-1,3-thiazolidin-4-one [Strittmatter 2011]; (5Z)-5-[4-(cyclohexylsulfanyl)-3-nitrobenzylidene]-2-thioxo-1,3-thiazolidin-4-one [Strittmatter 2011]
Inhibitors (-) in Homo sapiens: (5Z)-5-[4-[(4-bromophenyl)sulfanyl]-3-nitrobenzylidene]-2-thioxo-1,3-thiazolidin-4-one [Strittmatter 2011]; (5Z)-5-[4-[(4-chlorophenyl)sulfanyl]-3-nitrobenzylidene]-2-thioxo-1,3-thiazolidin-4-one [Strittmatter 2011]; (5Z)-5-[4-[(4-fluorobenzyl)oxy]-3-nitrobenzylidene]-2-thioxo-1,3-thiazolidin-4-one [Strittmatter 2011]; (5Z)-5-[4-[(4-fluorobenzyl)oxy]benzylidene]-2-thioxo-1,3-thiazolidin-4-one [Strittmatter 2011]; (5Z)-5-[4-[(4-methylphenyl)sulfanyl]-3-nitrobenzylidene]-3-(prop-2-en-1-yl)-2-thioxo-1,3-thiazolidin-4-one [Strittmatter 2011]; 2-methoxy-4-[(Z)-(4-oxo-2-thioxo-1,3-thiazolidin-5-ylidene)methyl]phenyl 2,4-dichlorobenzoate [Strittmatter 2011]; 2-methoxy-4-[(Z)-(4-oxo-2-thioxo-1,3-thiazolidin-5-ylidene)methyl]phenyl 3-bromobenzoate [Strittmatter 2011]; 4-chlorophenyl 2,4-dinitrophenyl sulfide [Strittmatter 2011]; 4-[(4-methylphenyl)sulfanyl]-3-nitrobenzaldehyde [Strittmatter 2011]; 4-[(Z)-(2,4-dioxo-1,3-thiazolidin-5-ylidene)methyl]-2-methoxyphenyl 3-bromobenzoate [Strittmatter 2011]; 4-[(Z)-(4-oxo-2-thioxo-1,3-thiazolidin-5-ylidene)methyl]phenyl 2-chlorobenzoate [Strittmatter 2011]; 5-(5-nitro-2-[[6-(trifluoromethyl)pyridin-3-yl]sulfanyl]benzylidene)-2-thioxo-1,3-thiazolidin-4-one [Strittmatter 2011]; 5-[2-(cyclohexylsulfanyl)-5-nitrobenzylidene]-2-thioxo-1,3-thiazolidin-4-one [Strittmatter 2011]; 5-[2-[(4-chlorophenyl)sulfanyl]-5-nitrobenzylidene]-2-thioxo-1,3-thiazolidin-4-one [Strittmatter 2011]; 5-[2-[(4-methylphenyl)sulfanyl]-5-nitrobenzylidene]-2-thioxo-1,3-thiazolidin-4-one [Strittmatter 2011]; epigallocatechin gallate [Strittmatter 2011]; rhodanines (most potent inhibitors for DNA Pol lambda, they are up to 10times less active against the highly similar DNA polymerase beta, structure-activity relationships, overview. 5-Arylidene-2,4-thiazolidinediones are class I rhodanines, rhodanine class II has members of carbohydrazides, and class III contains a common 2,4-pentadione substructure element) [Strittmatter 2011]; [3-[(Z)-(4-oxo-2-thioxo-1,3-thiazolidin-5-ylidene)methyl]phenoxy]acetic acid [Strittmatter 2011]; EDTA (complete inhibition) [Johnson 2010]; EDTA [Schmitt 2010]; MK886 [Stern 2019]
Ki in Homo sapiens: 0.0004 mM for (biphenylcarbonyl)-4-oxobutyl triphosphate (37°C, pH 7.0, mutant enzyme Y505A) [Crespan 2007]; 0.0005 mM for N-(2,4-dinitro-5-imidazolylphenyl)-2-aminoethyl triphosphate (mutant enzyme Y505A) [Crespan 2007]; 0.0011 mM for (biphenylcarbonyl)-4-oxobutyl triphosphate (37°C, pH 7.0, wild-type enzyme) [Crespan 2007]; 0.0012 mM for N-(2,4-dinitrophenyl)-4-aminobutyl triphosphate (37°C, pH 7.0, wild-type enzyme) [Crespan 2007]; 0.0016 mM for N-(benzyloxycarbonyl)-4-aminobutyl triphosphate (37°C, pH 7.0, mutant enzyme Y505A) [Crespan 2007]; 0.0017 mM for N-(benzyloxycarbonyl)-4-aminobutyl triphosphate (37°C, pH 7.0, wild-type enzyme) [Crespan 2007]; 0.0018 mM for 2-thiomethyl-6-phenyl-4-(4'-hydroxybutyl)-1,2,4,-triazole (5,1-C)(1,2,4)triazine-7-one triphosphate (37°C, pH 7.0, mutant enzyme Y505A) [Crespan 2007]; 0.0027 mM for 2-thiomethyl-6-phenyl-4-(4'-hydroxybutyl)-1,2,4,-triazole (5,1-C)(1,2,4)triazine-7-one triphosphate (37°C, pH 7.0, wid-type enzyme) [Crespan 2007]; 0.0028 mM for (9-adenylmethylcarbonyl)-4-aminobutyl triphosphate (37°C, pH 7.0, wild-type enzyme) [Crespan 2007]; 0.0031 mM for N-(2,4-dinitro-5-fluorophenyl)-4-aminobutyl triphosphate (37°C, pH 7.0, wild-type enzyme) [Crespan 2007]; 0.0035 mM for N-(2,4-dinitrophenyl)-4-aminobutyl triphosphate (37°C, pH 7.0, mutant enzyme Y505A) [Crespan 2007]; 0.0038 mM for (9-adenylmethylcarbonyl)-4-aminobutyl triphosphate (37°C, pH 7.0, mutant enzyme Y505A) [Crespan 2007]; 0.0048 mM for (biphenylcarbonyl)-4-oxobutyl triphosphate (37°C, pH 7.0, wild-type enzyme) [Crespan 2007]; 0.0065 mM for N-(2,4-dinitro-5-fluorophenyl)-4-aminobutyl triphosphate (37°C, pH 7.0, mutant enzyme Y505A) [Crespan 2007]; 0.0091 mM for N-[6-N-(2,4-dinitrophenyl)aminohexanoyl]-2-aminoethyl triphosphate (mutant enzyme Y505A) [Crespan 2007]; 0.0144 mM for N-(2,4-dinitro-5-fluorophenyl)-2-aminoethyl triphosphate (mutant enzyme Y505A) [Crespan 2007]; 0.0154 mM for N-(2,4-dinitro-5-imidazolylphenyl)-4-aminobutyl triphosphate (mutant enzyme Y505A) [Crespan 2007]; 0.068 mM for 2-thiomethyl-6-phenyl-4-(4'-hydroxybutyl)-1,2,4,-triazole (5,1-C)(1,2,4)triazine-7-one triphosphate (37°C, pH 7.0, wid-type enzyme) [Crespan 2007]; 0.07 mM for N-(benzyloxycarbonyl)-4-aminobutyl triphosphate (37°C, pH 7.0, wild-type enzyme) [Crespan 2007]; Allium sativum extract has an KI value of 0.0112 mM using DNA polymerase lambda, in 50 mM Tris-HCl (pH 7.5), 1 mM dithiothreitol, 50% (v/v) glycerol, and 0.1 mM EDTA, at 37°C [Nishida 2008a]
Ki in Homo sapiens: 0.00065 mM for aphidicolin [Richartz 2008]; 0.001 mM for 2-butylanilino-dATP [Richartz 2008]; 0.00271 mM for adefovir diphosphate [Richartz 2008]; 0.00618 mM for tenofovir diphosphate [Richartz 2008]; 0.0188 mM for 2',3'-dideoxy-ATP [Richartz 2008]; 0.0506 mM for lamivudine triphosphate [Richartz 2008]; 0.0569 mM for stavudine triphosphate [Richartz 2008]
IC50 in Homo sapiens: 0.0063 mM for cholesterol hemisuccinate (pol lambda) [Ishimaru 2007]; 0.0892 mM for cholesterol hemisuccinate (DNA polymerase delta) [Ishimaru 2007]; 0.12 mM for cholesterol hemisuccinate (DNA polymerase eta) [Ishimaru 2007]; 0.122 mM for cholesterol hemisuccinate (DNA polymerase ita) [Ishimaru 2007]; 0.125 mM for cholesterol hemisuccinate (DNA polymerase kappa) [Ishimaru 2007]; 0.131 mM for cholesterol hemisuccinate (DNA polymerase gamma) [Ishimaru 2007]; 0.148 mM for cholesterol hemisuccinate (DNA polymerase epsilon) [Ishimaru 2007]; 0.049 mM for 3,5-dimethyl-8-methoxy-3,4-dihydroisocoumarin [Kamisuki 2007]; 0.0037 mM for (E)-enedione [Doncaster 2006]; 0.0043 mM for untenone A [Doncaster 2006]; 0.0088 mM for (E)-enedione [Doncaster 2006]; 0.057 mM for untenone A [Doncaster 2006]; 0.066 mM for plakevulin A [Doncaster 2006]; 0.179 mM for plakevulin A [Doncaster 2006]; 0.0598 mM for 1-deoxyrubralactone (in 50 mM Tris-HCl (pH 7.5) containing 1 mM dithiothreitol, 50% (v/v) glycerol, and 0.1 mM EDTA, at 37°C) [Naganuma 2008]; 0.006 mM for vitamin K3 (isozyme pol gamma, in 50 mM Tris-HCl (pH 7.5) containing 1 mM dithiothreitol, 50% (v/v) glycerol, and 0.1 mM EDTA, at 37°C) [Sasaki 2008]; Allium sativum extract has an IC50 of 0.0345 mM, using DNA polymerase lambda in 50 mM Tris-HCl (pH 7.5), 1 mM dithiothreitol, 50% (v/v) glycerol, and 0.1 mM EDTA, at 37°C [Nishida 2008a]; 0.146 mM for diallyl trisulfide (DNA polymerase lambda, in 50 mM Tris-HCl (pH 7.5), 1 mM dithiothreitol, 50% (v/v) glycerol, and 0.1 mM EDTA, at 37°C) [Nishida 2008a]; 0.0023 mM for pyranicin (DNA polymerase lambda, in 50 mM Tris-HCl (pH 7.5), 1 mM dithiothreitol, 50% (v/v) glycerol, 0.1 mM EDTA, at 37°C) [Takahashi 2008]; 0.0059 mM for pyranicin (DNA polymerase gamma, in 50 mM Tris-HCl (pH 7.5), 1 mM dithiothreitol, 50% (v/v) glycerol, 0.1 mM EDTA, at 37°C) [Takahashi 2008]; 0.0084 mM for pyranicin (DNA polymerase delta, in 50 mM Tris-HCl (pH 7.5), 1 mM dithiothreitol, 50% (v/v) glycerol, 0.1 mM EDTA, at 37°C) [Takahashi 2008]; 0.0102 mM for pyranicin (DNA polymerase eta, in 50 mM Tris-HCl (pH 7.5), 1 mM dithiothreitol, 50% (v/v) glycerol, 0.1 mM EDTA, at 37°C) [Takahashi 2008]; 0.0111 mM for pyranicin (DNA polymerase kappa, in 50 mM Tris-HCl (pH 7.5), 1 mM dithiothreitol, 50% (v/v) glycerol, 0.1 mM EDTA, at 37°C) [Takahashi 2008]; 0.013 mM for pyranicin (DNA polymerase iota, in 50 mM Tris-HCl (pH 7.5), 1 mM dithiothreitol, 50% (v/v) glycerol, 0.1 mM EDTA, at 37°C) [Takahashi 2008]
IC50 in Homo sapiens: 0.0158 mM for pyranicin (DNA polymerase epsilon, in 50 mM Tris-HCl (pH 7.5), 1 mM dithiothreitol, 50% (v/v) glycerol, 0.1 mM EDTA, at 37°C) [Takahashi 2008]; 0.074 mM for cloretazine (Pol beta, at 25°C, pH 8.0) [Frederick 2009]; 0.092 mM for 1,2-bis[methylsulfonyl]-1-[(methylamino)carbonyl]hydrazine (Pol beta, at 25°C, pH 8.0) [Frederick 2009]; 0.271 mM for 1,3-bis[2-chloroethyl]-2-nitrosourea (Pol beta, at 25°C, pH 8.0) [Frederick 2009]; 0.307 mM for 1,2-bis[methylsulfonyl]-1-[(methylamino)carbonyl]hydrazine (Klenow fragment, at 25°C, pH 8.0) [Frederick 2009]; 0.387 mM for cloretazine (Klenow fragment, at 25°C, pH 8.0) [Frederick 2009]; 1.435 mM for 1,3-bis[2-chloroethyl]-2-nitrosourea (Klenow fragment, at 25°C, pH 8.0) [Frederick 2009]; 0.0917 mM for hymenoic acid [Nishida 2008b]; 0.0049 mM for pamoic acid (pol iota) [Dorjsuren 2009]; 0.06 mM for pamoic acid (pol beta) [Dorjsuren 2009]; 0.0038 mM for epigallocatechin gallate (pH and temperature not specified in the publication) [Strittmatter 2011]; 0.0059 mM for (5Z)-5-[4-[(4-fluorobenzyl)oxy]benzylidene]-2-thioxo-1,3-thiazolidin-4-one (pH and temperature not specified in the publication, inhibition of DNA Pol lambda) [Strittmatter 2011]; 0.0081 mM for 5-[2-[(4-chlorophenyl)sulfanyl]-5-nitrobenzylidene]-2-thioxo-1,3-thiazolidin-4-one (pH and temperature not specified in the publication, inhibition of DNA Pol lambda) [Strittmatter 2011]; 0.0083 mM for (5Z)-5-[3-bromo-4-[(4-fluorophenyl)sulfanyl]benzylidene]-2-thioxo-1,3-thiazolidin-4-one (pH and temperature not specified in the publication, inhibition of DNA Pol lambda) [Strittmatter 2011]; 0.0093 mM for (5Z)-5-[4-(4-methylphenoxy)-3-nitrobenzylidene]-2-thioxo-1,3-thiazolidin-4-one (pH and temperature not specified in the publication, inhibition of DNA Pol lambda) [Strittmatter 2011]; 0.01 mM for 5-[2-[(4-methylphenyl)sulfanyl]-5-nitrobenzylidene]-2-thioxo-1,3-thiazolidin-4-one (pH and temperature not specified in the publication, inhibition of DNA Pol lambda) [Strittmatter 2011]; 0.011 mM for (2E)-2-(3-nitro-4-[[6-(trifluoromethyl)pyridin-3-yl]sulfanyl]benzylidene)-5-thioxo-1,3-thiazolidin-4-one (pH and temperature not specified in the publication, inhibition of DNA Pol lambda) [Strittmatter 2011]; 0.0124 mM for 4-[(Z)-(4-oxo-2-thioxo-1,3-thiazolidin-5-ylidene)methyl]phenyl 2-chlorobenzoate (pH and temperature not specified in the publication, inhibition of DNA Pol lambda) [Strittmatter 2011]; 0.0429 mM for 5-[2-[(4-chlorophenyl)sulfanyl]-5-nitrobenzylidene]-2-thioxo-1,3-thiazolidin-4-one (pH and temperature not specified in the publication, inhibition of DNA Pol beta) [Strittmatter 2011]
IC50 in Homo sapiens: 0.0455 mM for 5-[2-[(4-methylphenyl)sulfanyl]-5-nitrobenzylidene]-2-thioxo-1,3-thiazolidin-4-one (pH and temperature not specified in the publication, inhibition of DNA Pol beta) [Strittmatter 2011]; 0.0644 mM for (5Z)-5-[4-[(4-fluorobenzyl)oxy]benzylidene]-2-thioxo-1,3-thiazolidin-4-one (pH and temperature not specified in the publication, inhibition of DNA Pol beta) [Strittmatter 2011]; 0.08 mM for (5Z)-5-[3-bromo-4-[(4-fluorophenyl)sulfanyl]benzylidene]-2-thioxo-1,3-thiazolidin-4-one (pH and temperature not specified in the publication, inhibition of DNA Pol beta) [Strittmatter 2011]; 0.0888 mM for 4-[(Z)-(4-oxo-2-thioxo-1,3-thiazolidin-5-ylidene)methyl]phenyl 2-chlorobenzoate (pH and temperature not specified in the publication, inhibition of DNA Pol beta) [Strittmatter 2011]; 0.1 mM for (2E)-2-(3-nitro-4-[[6-(trifluoromethyl)pyridin-3-yl]sulfanyl]benzylidene)-5-thioxo-1,3-thiazolidin-4-one (above, pH and temperature not specified in the publication, inhibition of DNA Pol beta) [Strittmatter 2011]; 0.1 mM for (5Z)-5-[4-(4-methylphenoxy)-3-nitrobenzylidene]-2-thioxo-1,3-thiazolidin-4-one (above, pH and temperature not specified in the publication, inhibition of DNA Pol beta) [Strittmatter 2011]
KM in Homo sapiens: 0.00118 mM for deoxynucleoside triphosphate (DNA polymerase lambda, in 50 mM Tris-HCl (pH 7.5), 1 mM dithiothreitol, 50% (v/v) glycerol, and 0.1 mM EDTA, at 37°C) [Nishida 2008a]; kinetics of nucleotide binding and incorporation, detailed overview. Weak binding is followed by a fast conformational change leading to much tighter binding, which is then followed by the chemical reaction, fast release of diphosphate, structure-function modeling [Johnson 2010]; Michaelis-Menten kinetics and single nucleotide kinetics of wild-type and mutat enzymes, overview [Schmitt 2010]; 0.00249 mM for dCTP (mutant L606K, pH 7.5, 37°C, misincorporation of dTTP with G at first position) [Schmitt 2010]; 0.00464 mM for dCTP (wild-type enzyme, pH 7.5, 37°C, misincorporation of dTTP with G at first position) [Schmitt 2010]; 0.00792 mM for dCTP (mutant L606G, pH 7.5, 37°C, misincorporation of dTTP with G at first position) [Schmitt 2010]; 0.175 mM for dTTP (wild-type enzyme, pH 7.5, 37°C, misincorporation of dTTP with G at first position) [Schmitt 2010]; 0.211 mM for dTTP (mutant L606G, pH 7.5, 37°C, misincorporation of dTTP with G at first position) [Schmitt 2010]
Specific activity in Homo sapiens: 0.968 µmol/min/mg (polymerase beta) [Weissbach 1981]; 3.43 µmol/min/mg (polymerase alpha) [Weissbach 1981]; 5.33 µmol/min/mg [Gray 1992]
Function in Homo sapiens: physiological function (Pol beta is a DNA polymerase specific to base excision repair that also possesses lyase activity capable of severing the phosphoester bond on the 3' carbon of the abasic ribose) [Frederick 2009]; physiological function (the interaction between DNA polymerase eta and MLH1 is involved in DNA replication, MutSalpha can interact with Poleta through MutLalpha) [Kanao 2009]; physiological function (POLD4 is required for the in vitro pol delta activity, and functions in cell proliferation and maintenance of genomic stability of human cells) [Huang 2010]; physiological function (DNA polymerase iota is also capable of error-free nucleotide incorporation opposite the bulky major groove adduct N-(deoxyguanosin-8-yl)-2-acetyl-aminofluorene) [Donny-Clark 2009a]; physiological function (Poleta may be involved in induction of various types of mutations through the erroneous and efficient incorporation of oxidized dNTPs into DNA) [Hidaka 2008]; malfunction (cell lines downregulating poliota exhibit hypersensitivity to DNA damage induced by hydrogen peroxide or menadione but not to ethylmethane sulfonate, UVC or UVA, extracts from cells downregulating poliota show reduced base excision repair activity) [Petta 2008]; physiological function (human poliota protects cells from oxidative damage, poliota binds to chromatin after oxidative damage) [Petta 2008]; physiological function (poliota uniquely replicates DNA with a constrained active site, creating shorter C1'-C1' strand distances, with the finger domain projecting the template base out towards the solvent-accessible major groove and stabilizing a mismatched G base through H-bonding) [Kirouac 2009]; physiological function (polymerase alpha (p70-p180 or p49-p58-p70-p180 complex) extends herpes primase-synthesized RNA primers much more efficiently than herpes polymerase) [Cavanaugh 2009]; malfunction (the depletion of Pol eta or Pol kappa elevates DNA damage associated with non-plasmid pULCtrl formed at the human c-MYC promoter) [Betous 2009]; physiological function (both Pol eta and Pol kappa prevent genomic instability occurring at natural DNA sequences capable of forming unusual secondary structures in human cells) [Betous 2009]; malfunction (depletion of Pol eta from undamaged human cells affects cell cycle progression (G2/M and proliferative defects) and the rate of cell proliferation and results in increased spontaneous chromosome breaks and common fragile site expression with the activation of ATM-mediated DNA damage checkpoint signaling) [Rey 2009]

Enzyme: EC 2.7.7.7: DNA-directed DNA polymerase.

References:
[Fisher 1994] Fisher, P.A. Enzymologic mechanism of replicative DNA polymerases in higher eukaryotes (1994), Prog. Nucleic Acid Res. Mol. Biol., 47, 371-397.
[Wang 1991] Wang, T.S.F. Eukaryotic DNA polymerases (1991), Annu. Rev. Biochem., 60, 513-552.
[Weissbach 1981] Weissbach, A. Cellular and viral-induced eukaryotic polymerases (1981), The Enzymes,3rd Ed. (Boyer,P. D. ,ed. ), 14, 67-86.
[Lehman 1989] Lehman, I.R.; Karguni, L.S. DNA polymerase alpha (1989), J. Biol. Chem., 264, 4265-4268.
[Bambara 1991] Bambara, R.A.; Jessee, C.B. Properties of DNA polymerases delta and epsilon, and their roles in eukaryotic DNA replication (1991), Biochim. Biophys. Acta, 1088, 11-24.
[Weissbach 1979] Weissbach, A. The functional roles of mammalian DNA polymerase (1979), Arch. Biochem. Biophys., 198, 386-396.
[Terry 1992] Terry, B.J.; Liu, W.C.; Cianci, C.W.; Proszynski, E.; Fernandes, P.; Bush, K.; Meyers, E. Inhibition of herpes simplex virus type 1 DNA polymerase by the natural product oosporein (1992), J. Antibiot., 45, 286-288.
[Gray 1992] Gray, H.; Wong T.W. Purification and identification of subunit structure of the human mitochondrial DNA polymerase (1992), J. Biol. Chem., 267, 5835-5841.
[Wintersberger E. 1977] Wintersberger E. DNA-dependent DNA pllymerases from eukaryotes (1977), Trends Biochem. Sci., 1977, 58-60.
[Lebedeva 2005] Lebedeva, N.A.; Rechkunova, N.I.; Dezhurov, S.V.; Khodyreva, S.N.; Favre, A.; Blanco, L.; Lavrik, O.I. Comparison of functional properties of mammalian DNA polymerase l and DNA polymerase b in reactions of DNA synthesis related to DNA repair (2005), Biochim. Biophys. Acta, 1751, 150-158.
[Choi 2005] Choi, J.Y.; Guengerich, F.P. Adduct size limits efficient and error-free bypass across bulky N2-guanine DNA lesions by human DNA polymerase eta (2005), J. Mol. Biol., 352, 72-90.
[Ishimaru 2007] Ishimaru, C.; Kuriyama, I.; Shimazaki, N.; Koiwai, O.; Sakaguchi, K.; Kato, I.; Yoshida, H.; Mizushina, Y. Cholesterol hemisuccinate: a selective inhibitor of family X DNA polymerases (2007), Biochem. Biophys. Res. Commun., 354, 619-625.
[Kamisuki 2007] Kamisuki, S.; Ishimaru, C.; Onoda, K.; Kuriyama, I.; Ida, N.; Sugawara, F.; Yoshida, H.; Mizushina, Y. Nodulisporol and Nodulisporone, novel specific inhibitors of human DNA polymerase lambda from a fungus, Nodulisporium sp (2007), Bioorg. Med. Chem., 15, 3109-3114.
[Doncaster 2006] Doncaster, J.R.; Etchells, L.L.; Kershaw, N.M.; Nakamura, R.; Ryan, H.; Takeuchi, R.; Sakaguchi, K.; Sardarian, A.; Whitehead, R.C. Synthetic analogues of the manzamenones and plakoridines which inhibit DNA polymerase (2006), Bioorg. Med. Chem. Lett., 16, 2877-2881.
[Crespan 2007] Crespan, E.; Alexandrova, L.; Khandazhinskaya, A.; Jasko, M.; Kukhanova, M.; Villani, G.; Huebscher, U.; Spadari, S.; Maga, G. Expanding the repertoire of DNA polymerase substrates: template-instructed incorporation of non-nucleoside triphosphate analogues by DNA polymerases beta and lambda (2007), Nucleic Acids Res., 35, 45-57.
[Naganuma 2008] Naganuma, M.; Nishida, M.; Kuramochi, K.; Sugawara, F.; Yoshida, H.; Mizushina, Y. 1-deoxyrubralactone, a novel specific inhibitor of families X and Y of eukaryotic DNA polymerases from a fungal strain derived from sea algae (2008), Bioorg. Med. Chem., 16, 2939-2944.
[Sasaki 2008] Sasaki, R.; Suzuki, Y.; Yonezawa, Y.; Ota, Y.; Okamoto, Y.; Demizu, Y.; Huang, P.; Yoshida, H.; Sugimura, K.; Mizushina, Y. DNA polymerase gamma inhibition by vitamin K3 induces mitochondria-mediated cytotoxicity in human cancer cells (2008), Cancer Sci., 99, 1040-1048.
[Nishida 2008a] Nishida, M.; Hada, T.; Kuramochi, K.; Yoshida, H.; Yonezawa, Y.; Kuriyama, I.; Sugawara, F.; Yoshida, H.; Mizushina, Y. Diallyl sulfides: Selective inhibitors of family X DNA polymerases from garlic (Allium sativum L.) (2008), Food Chem., 108, 551-560.
[Takahashi 2008] Takahashi, S.; Yonezawa, Y.; Kubota, A.; Ogawa, N.; Maeda, K.; Koshino, H.; Nakata, T.; Yoshida, H.; Mizushina, Y. Pyranicin, a non-classical annonaceous acetogenin, is a potent inhibitor of DNA polymerase, topoisomerase and human cancer cell growth (2008), Int. J. Oncol., 32, 451-458.
[Richartz 2008] Richartz, A.; Hoeltje, M.; Brandt, B.; Schaefer-Korting, M.; Hoeltje, H.D. Targeting human DNA polymerase alpha for the inhibition of keratinocyte proliferation. Part 1. Homology model, active site architecture and ligand binding (2008), J. Enzyme Inhib. Med. Chem., 23, 94-100.
[Frederick 2009] Frederick, A.M.; Davis, M.L.; Rice, K.P. Inhibition of human DNA polymerase beta activity by the anticancer prodrug cloretazine (2009), Biochem. Biophys. Res. Commun., 378, 419-423.
[Kanao 2009] Kanao, R.; Hanaoka, F.; Masutani, C. A novel interaction between human DNA polymerase eta and MutLalpha (2009), Biochem. Biophys. Res. Commun., 389, 40-45.
[Huang 2010] Huang, Q.M.; Akashi, T.; Masuda, Y.; Kamiya, K.; Takahashi, T.; Suzuki, M. Roles of POLD4, smallest subunit of DNA polymerase delta, in nuclear structures and genomic stability of human cells (2010), Biochem. Biophys. Res. Commun., 391, 542-546.
[Donny-Clark 2009a] Donny-Clark, K.; Shapiro, R.; Broyde, S. Accommodation of an N-(deoxyguanosin-8-yl)-2-acetylaminofluorene adduct in the active site of human DNA polymerase iota: Hoogsteen or Watson-Crick base pairing? (2009), Biochemistry, 48, 7-18.
[Nishida 2008b] Nishida, M.; Ida, N.; Horio, M.; Takeuchi, T.; Kamisuki, S.; Murata, H.; Kuramochi, K.; Sugawara, F.; Yoshida, H.; Mizushina, Y. Hymenoic acid, a novel specific inhibitor of human DNA polymerase lambda from a fungus of Hymenochaetaceae sp (2008), Bioorg. Med. Chem., 16, 5115-5122.
[Hidaka 2008] Hidaka, K.; Yamada, M.; Kamiya, H.; Masutani, C.; Harashima, H.; Hanaoka, F.; Nohmi, T. Specificity of mutations induced by incorporation of oxidized dNTPs into DNA by human DNA polymerase eta (2008), DNA Repair, 7, 497-506.
[Petta 2008] Petta, T.B.; Nakajima, S.; Zlatanou, A.; Despras, E.; Couve-Privat, S.; Ishchenko, A.; Sarasin, A.; Yasui, A.; Kannouche, P. Human DNA polymerase iota protects cells against oxidative stress (2008), EMBO J., 27, 2883-2895.
[Kirouac 2009] Kirouac, K.N.; Ling, H. Structural basis of error-prone replication and stalling at a thymine base by human DNA polymerase iota (2009), EMBO J., 28, 1644-1654.
[Fowler 2008] Fowler, J.D.; Brown, J.A.; Johnson, K.A.; Suo, Z. Kinetic investigation of the inhibitory effect of gemcitabine on DNA polymerization catalyzed by human mitochondrial DNA polymerase (2008), J. Biol. Chem., 283, 15339-15348.
[Cavanaugh 2009] Cavanaugh, N.A.; Kuchta, R.D. Initiation of new DNA strands by the herpes simplex virus-1 primase-helicase complex and either herpes DNA polymerase or human DNA polymerase alpha (2009), J. Biol. Chem., 284, 1523-1532.
[Jaiswal 2009] Jaiswal, A.S.; Banerjee, S.; Panda, H.; Bulkin, C.D.; Izumi, T.; Sarkar, F.H.; Ostrov, D.A.; Narayan, S. A novel inhibitor of DNA polymerase beta enhances the ability of temozolomide to impair the growth of colon cancer cells (2009), Mol. Cancer Res., 7, 1973-1983.
[Betous 2009] Betous, R.; Rey, L.; Wang, G.; Pillaire, M.J.; Puget, N.; Selves, J.; Biard, D.S.; Shin-ya, K.; Vasquez, K.M.; Cazaux, C.; Hoffmann, J.S. Role of TLS DNA polymerases eta and kappa in processing naturally occurring structured DNA in human cells (2009), Mol. Carcinog., 48, 369-378.
[Rey 2009] Rey, L.; Sidorova, J.M.; Puget, N.; Boudsocq, F.; Biard, D.S.; Monnat, R.J.; Cazaux, C.; Hoffmann, J.S. Human DNA polymerase eta is required for common fragile site stability during unperturbed DNA replication (2009), Mol. Cell. Biol., 29, 3344-3354.
[Dorjsuren 2009] Dorjsuren, D.; Wilson, D.M.; Beard, W.A.; McDonald, J.P.; Austin, C.P.; Woodgate, R.; Wilson, S.H.; Simeonov, A. A real-time fluorescence method for enzymatic characterization of specialized human DNA polymerases (2009), Nucleic Acids Res., 37, e128.
[Strittmatter 2011] Strittmatter, T.; Bareth, B.; Immel, T.A.; Huhn, T.; Mayer, T.U.; Marx, A. Small molecule inhibitors of human DNA polymerase lambda (2011), ACS Chem. Biol., 6, 314-319.
[Johnson 2010] Johnson, K.A. The kinetic and chemical mechanism of high-fidelity DNA polymerases (2010), Biochim. Biophys. Acta, 1804, 1041-1048.
[Schmitt 2010] Schmitt, M.W.; Venkatesan, R.N.; Pillaire, M.J.; Hoffmann, J.S.; Sidorova, J.M.; Loeb, L.A. Active site mutations in mammalian DNA polymerase delta alter accuracy and replication fork progression (2010), J. Biol. Chem., 285, 32264-32272.
[Zhou 2012] Zhou, Y.; Meng, X.; Zhang, S.; Lee, E.Y.; Lee, M.Y. Characterization of human DNA polymerase delta and its subassemblies reconstituted by expression in the MultiBac system (2012), PLoS ONE, 7, e39156.
[Stern 2019] Stern, H.R.; Sefcikova, J.; Chaparro, V.E.; Beuning, P.J. Mammalian DNA polymerase kappa activity and specificity (2019), Molecules, 24, 2805 .